TRIM40
Type: protein
Organism: Homo sapiens
Identifier: Q6P9F5
Protein name: E3 ubiquitin ligase TRIM40

Curated causal relations that act on it:
- Ub:E2 (complex: E2 conjugating enzyme, Ubiquitin) up-regulates the activity of TRIM40 by ubiquitination.
  Evidence (PMID 34199813; Homo sapiens): The ubiquitination process is mediated sequentially by three classes of enzymes consisting of a Ub-activating enzyme E1, a Ub-conjugating enzyme E2, and a Ub ligase E3. Ub is first activated by E1 in an adenosine 5′-triphosphate (ATP)-dependent manner t